Hdgf: innate immunity interactions
Curated in InnateDB. Organism: Mus musculus.

- Hdgf interacts with Tal1 (physical association; Hdgf dna). chromatin immunoprecipitation assay, hematopoietic progenitor cell, hematopoietic cell line, PMID 19346495